Putative Dol-P-Glc:Glc(2)Man(9)GlcNAc(2)-PP-Dol alpha-1,2-glucosyltransferase (gene ALG10B, UniProt Q5I7T1, HMDBP09186, locus 12q12); also called Alpha-2-glucosyltransferase ALG10-B, Asparagine-linked glycosylation protein 10 homolog B, Potassium channel regulator 1, Alpha-1,2-glucosyltransferase ALG10-A

Organism: Homo sapiens
Type: enzyme
EC: 2.4.1.256
Location: Cell membrane; Multi-pass membrane protein
General function: Involved in transferase activity, transferring hexosyl groups
Specific function: Putative alpha-1,2-glucosyltransferase, which adds the third glucose residue to the lipid-linked oligosaccharide precursor for N-linked glycosylation. Transfers glucose from dolichyl phosphate glucose (Dol-P-Glc) onto the lipid-linked oligosaccharide Glc(2)Man(9)GlcNAc(2)-PP-Dol. When coupled to KCNH2 may reduce KCNH2 sensitivity to classic proarrhythmic drug blockade, possibly by mediating glycosylation of KCNH2.
Domains: DIE2_ALG10 (PF04922)

Reactions
Dolichyl b-D-glucosyl phosphate = Dolichol-20 (experimental data)
Dolichyl D-glucosyl phosphate+ = Dolichyl phosphate+ (experimental data; R06264)

Associated metabolites
Dolichyl b-D-glucosyl phosphate; Dolichol-20

Pathways
Acebutolol Action Pathway (SMP00296); Alprenolol Action Pathway (SMP00297); Amiodarone Action Pathway (SMP00665); Amlodipine Action Pathway (SMP00376); Arbutamine Action Pathway (SMP00664); Atenolol Action Pathway (SMP00298); Betaxolol Action Pathway (SMP00299); Bevantolol Action Pathway (SMP00668); Bisoprolol Action Pathway (SMP00300); Bopindolol Action Pathway (SMP00657); Bupranolol Action Pathway (SMP00670); Carteolol Action Pathway (SMP00658); Carvedilol Action Pathway (SMP00367); Diltiazem Action Pathway (SMP00359); Disopyramide Action Pathway (SMP00325); Dobutamine Action Pathway (SMP00662); Epinephrine Action Pathway (SMP00661); Esmolol Action Pathway (SMP00301); Felodipine Action Pathway (SMP00377); Flecainide Action Pathway (SMP00331); Fosphenytoin (Antiarrhythmic) Action Pathway (SMP00326); Ibutilide Action Pathway (SMP00332); Isoprenaline Action Pathway (SMP00663); Isradipine Action Pathway (SMP00378); Labetalol Action Pathway (SMP00368); Levobunolol Action Pathway (SMP00666); Lidocaine (Antiarrhythmic) Action Pathway (SMP00328); Metipranolol Action Pathway (SMP00667); Metoprolol Action Pathway (SMP00302); Mexiletine Action Pathway (SMP00329); Muscle/Heart Contraction (SMP00588); N-Glycan biosynthesis (map00510); Nadolol Action Pathway (SMP00303); Nebivolol Action Pathway (SMP00366); Nifedipine Action Pathway (SMP00379); Nimodipine Action Pathway (SMP00380); Nisoldipine Action Pathway (SMP00381); Nitrendipine Action Pathway (SMP00382); Oxprenolol Action Pathway (SMP00304); Penbutolol Action Pathway (SMP00305); Phenytoin (Antiarrhythmic) Action Pathway (SMP00327); Pindolol Action Pathway (SMP00306); Practolol Action Pathway (SMP00669); Procainamide (Antiarrhythmic) Action Pathway (SMP00324); Propranolol Action Pathway (SMP00307); protein glycosylation; Quinidine Action Pathway (SMP00323); Sotalol Action Pathway (SMP00660); Timolol Action Pathway (SMP00659); Tocainide Action Pathway (SMP00330); Verapamil Action Pathway (SMP00375)

Gene Ontology
Biological process: dolichol-linked oligosaccharide biosynthetic process; post-translational protein modification; protein N-linked glycosylation via asparagine
Cellular component: integral to membrane; plasma membrane
Component: cell part; membrane part; intrinsic to membrane; integral to membrane
Function: transferase activity; catalytic activity; transferase activity, transferring hexosyl groups; transferase activity, transferring glycosyl groups
Molecular function: transferase activity, transferring hexosyl groups

References
PMID 15489334, PMID 16541075, PMID 14525949, PMID 15280551